EC 4.2.1.163: 2-oxo-hept-4-ene-1,7-dioate hydratase

Reaction catalysed:
- (4Z)-2-oxohept-4-enedioate + H2O = (4S)-4-hydroxy-2-oxoheptanedioate
Comments:
- Part of a 4-hydroxyphenylacetate degradation pathway in Escherichia coli C.
Class: Lyases (EC 4.-.-.-) > Carbon-oxygen lyases (EC 4.2.-.-) > Hydro-lyases (EC 4.2.1.-)
Rhea reactions: (4Z)-2-oxohept-4-enedioate + H2O = (4S)-4-hydroxy-2-oxoheptanedioate (RHEA:42072)
Cofactors recorded on its proteins: Mg(2+) (1)
Pathways recorded on its proteins:
- Aromatic compound metabolism; 4-hydroxyphenylacetate degradation; pyruvate and succinate semialdehyde from 4-hydroxyphenylacetate (1)

Swiss-Prot proteins (1 in 1 organisms):
- Escherichia coli: hpcG (P42270)
